KBTBD12 (Homo sapiens): relations recorded in Comparative Toxicogenomics Database

KBTBD12 is affected by Arsenic [PMID 36861143]; FR900359 [PMID 37730182]; N(alpha)-methyl-L-tryptophan [PMID 31054353]; S-(1,2-dichlorovinyl)-L-cysteine [PMID 35811015]; aflatoxin B1 [PMID 27153756, 30157460]; benzo[a]pyrene [PMID 27901495, 30157460]; doxorubicin [PMID 29803840]; lipopolysaccharide [PMID 35811015]; nickel atom [PMID 25583101]; valproic acid [PMID 29154799].